Schematic presentation of ceramide synthesis and its involvement in renal fibrosis
Lipid mediators in diabetic nephropathy. Swayam Prakash Srivastava, et al. Fibrogenesis Tissue Repair. 2014;7:12-12. PMC4159383, F2

Schematic presentation of ceramide synthesis and its involvement in renal fibrosis. Ceramide is synthesized mainly by three processes: de novo synthesis, the salvage pathway, and sphingomyelin hydrolysis. Ceramide could cause renal fibrosis by enhancing ECM production, glomelular injury, proteinuria, and apoptosis. Triglycerides (TGs) and cholesterol (CHOL) accumulation in the kidney could also contribute to the development of renal fibrosis. At the same time, sphingosine kinase could contribute to renal fibrosis by enhancing cell migration and proliferation. The renoprotective activity of amitriptyline is due to its ability to inhibit the sphingomyelinase enzyme and thereby inhibit ceramide synthesis and to protect against renal fibrosis.
